Protoheme biosynthesis in Nostoc punctiforme (strain ATCC 29133 / PCC 73102)

Class: Porphyrin-containing compound metabolism

Sub-pathway: protoheme from protoporphyrin-IX
Step 1 of 1: Ferrochelatase, gene hemH (Npun_F2510), UniProt B2J9P0, EC 4.98.1.1
  heme b + 2 H(+) = protoporphyrin IX + Fe(2+) [RHEA:22584]
  Location: Cytoplasm
  Function: Catalyzes the ferrous insertion into protoporphyrin IX.
  Evidence for the pathway: by sequence model
